S-adenosyl-L-methionine biosynthesis in Xanthomonas citri pv. citri (strain 306)

Class: Amino-acid biosynthesis

Sub-pathway: S-adenosyl-L-methionine from L-methionine
Step 1 of 1: S-adenosylmethionine synthase, gene metK (XAC0813), UniProt Q8PP75, EC 2.5.1.6
  L-methionine + ATP + H2O = S-adenosyl-L-methionine + phosphate + diphosphate [RHEA:21080]
  Cofactors: Mg(2+), K(+)
  Location: Cytoplasm
  Evidence for the pathway: by sequence model
